# TRPM8
Type: protein
Organism: Homo sapiens
Identifier: Q7Z2W7
Protein name: Transient receptor potential cation channel subfamily M member 8

Curated causal relations that act on it:
PRKACA (cAMP-dependent protein kinase catalytic subunit alpha) up-regulates the activity of TRPM8 by phosphorylation at Thr17 (MRNRRNDtLDSTRTL), Ser9 (SFRAARLsMRNRRND).
  Evidence (PMID 20110357; Homo sapiens, HEK-293 cell; done): Using specific pharmacological and molecular tools combined with patch-clamp current recordings, we found that in heterologously expressed HEK-293 (human embryonic kidney) cells, TRPM8 channel is inhibited by the G(i) protein/adenylate cyclase (AC)/cAMP/protein kinase A (PKA) signaling cascade. We further identified the TRPM8 S9 and T17 as two key PKA phosphorylation sites regulating TRPM8 channel activity. the intracellular serine/threonine protein phosphatase 2A (PP2A) dephosphorylates TRPM8 Ser-9 and Thr-17 inhibiting the channel activity.

PPP2CA (Serine/threonine-protein phosphatase 2A catalytic subunit alpha isoform) down-regulates the activity of TRPM8 by dephosphorylation at Ser9 (SFRAARLsMRNRRND), Thr17 (MRNRRNDtLDSTRTL).
  Evidence (PMID 20110357; Homo sapiens, HEK-293 cell; done): Using specific pharmacological and molecular tools combined with patch-clamp current recordings, we found that in heterologously expressed HEK-293 (human embryonic kidney) cells, TRPM8 channel is inhibited by the G(i) protein/adenylate cyclase (AC)/cAMP/protein kinase A (PKA) signaling cascade. We further identified the TRPM8 S9 and T17 as two key PKA phosphorylation sites regulating TRPM8 channel activity. the intracellular serine/threonine protein phosphatase 2A (PP2A) dephosphorylates TRPM8 Ser-9 and Thr-17 inhibiting the channel activity.